TNFRSF1A: pathway-derived functional interactions
Reactome functional interaction network. Organism: Homo sapiens.

TNFRSF1A acts on [activation, catalysis, inhibition, same complex, same reaction, shared input] CYLD.
TNFRSF1A acts on [activation, catalysis, inhibition, same complex, shared input] TNFAIP3.
TNFRSF1A acts on [activation, catalysis, same complex, same reaction, shared input] MAP3K5.
TNFRSF1A acts on [activation, same complex, same reaction, shared input] CASP2.
TNFRSF1A acts on [activation, same complex, shared input] OPTN, RACK1, SMPD3.
TNFRSF1A acts on [activation, same reaction] HDAC3.
TNFRSF1A acts on [activation] BID, MAP2K3, MAP2K4, MAP2K6, MAP2K7, MAP3K1, MAP3K14, MAP4K2, MAP4K3, MAP4K4, MAP4K5, NFKB1, NFKBIA, NRK, PPARG, RELA, SMPD1, TNIK, TXN.
TNFRSF1A acts on and is acted on by [activation, catalysis, same complex, same reaction, shared input] BIRC2, BIRC3, RIPK1, SPATA2, TRAF2.
TNFRSF1A acts on and is acted on by [catalysis, same complex, same reaction, shared input] RBCK1, RNF31, SHARPIN, TNF, TRADD.
TNFRSF1A is acted on by [activation, same complex, shared input] CLIP3, TRAF1.
TNFRSF1A is acted on by [activation] CAV1, RFFL.
TNFRSF1A is acted on by [catalysis, same complex, shared input] TAX1BP1.
TNFRSF1A is acted on by [expression control, same complex, same reaction, shared input] STAT1.
TNFRSF1A is acted on by [expression control, same reaction] EP300.
TNFRSF1A is acted on by [expression control] CTCF, FOS, GATA2, JUN, MAX, NR3C1, STAT3, YY1, ZNF263.
TNFRSF1A is functionally linked, without direction, to [activation, catalysis, inhibition, same complex, same reaction, shared input] FADD.
TNFRSF1A is functionally linked, without direction, to [activation, inhibition, same complex, shared input] CHUK, IKBKB, IKBKG.
TNFRSF1A is functionally linked, without direction, to [activation, inhibition, same reaction] CASP8.
TNFRSF1A is functionally linked, without direction, to [catalysis, inhibition, same complex, shared input] RPS27A, UBA52, UBB, UBC.
TNFRSF1A is functionally linked, without direction, to [catalysis, inhibition, shared input] UBE2L3.
TNFRSF1A is functionally linked, without direction, to [same complex, same reaction, shared input] CDK4, CRADD, IKBKE, MADD, MIB2, NSMAF, TBK1.
TNFRSF1A is functionally linked, without direction, to [same complex, shared input] LTA, LTB, MAP3K3, MAP3K7, PRKCI, PRKCZ, SMPD2, SQSTM1, TAB1, TAB2, TAB3, TANK, UBE2D1.
TNFRSF1A is functionally linked, without direction, to [same complex] BAG4, PIDD1, TRAF6.
TNFRSF1A is functionally linked, without direction, to [same reaction] BTRC, CREBBP, CTSD, DAXX, FAS, FASLG, NCOR1, NCOR2.
TNFRSF1A is functionally linked, without direction, to [shared input] TNFRSF1B.